A KEGG ortholog group

Pathways
  IgSF CAM signaling (map04517)
  Cytoskeleton in muscle cells (map04820)
  Spinocerebellar ataxia (map05017)
  Pathways of neurodegeneration - multiple diseases (map05022)

Diseases
  Spinocerebellar ataxia (SCA) (H00063)
  Autosomal recessive spinocerebellar ataxias (H01891)

Functional classification
  KEGG Orthology (KO) > Brite Hierarchies > Protein families: signaling and cellular processes > Cytoskeleton proteins
  Cytoskeleton proteins > Eukaryotic cytoskeleton proteins > Actin filaments / Microfilaments > Actin-binding proteins > Cross-linking proteins
  Cytoskeleton proteins > Eukaryotic cytoskeleton proteins > Intermediate filaments > Intermediate filament-binding proteins

This ortholog is spectrin beta, non-erythrocytic 2.
KEGG ortholog K23932
Symbol: SPTBN2

Genes in model organisms
  Homo sapiens (human): SPTBN2
  Mus musculus (house mouse): Sptbn2
  Rattus norvegicus (rat): Sptbn2
  Danio rerio (zebrafish): sptbn2

Cross-references
  GO: 0008091

References
  Stankewich MC et al. A widely expressed betaIII spectrin associated with Golgi and cytoplasmic vesicles. Proc Natl Acad Sci U S A 95:14158-63 (1998) PMID:9826670
